# NtrC - Xanthomonadales

Organism: Xanthomonadales
Source: RegPrecise 3
Regulator type: Transcription factor
Regulation mode: activator (repressor)
Genomes: Xylella fastidiosa 9a5c (3 genes); Xanthomonas campestris pv. campestris str. ATCC 33913 (3 genes); Stenotrophomonas maltophilia K279a (3 genes); Xanthomonas axonopodis pv. citri str. 306 (3 genes)
Most common sites: TGCACTAAATTGGTGCA, TGCACCATATAAGTGCT, GGCCCTACATTGGTGCA, TGCACCATTTTGGTGCA, TGCACCAAACGGGTGCG, TGCACTCGTTTGGTGCG

Regulated gene orthologs, most conserved first:
- glnA (Glutamine synthetase type I (EC 6.3.1.2)): 4 of 4 genomes (XF1842, XCC0185, Smlt0151, XAC0204)
- ntrB (Nitrogen regulation protein NR(II) (EC 2.7.3.-)): 4 of 4 genomes (XF1849, XCC0188, Smlt0158, XAC0207)
- ntrC (Nitrogen regulation protein NR(I), Fis family): 4 of 4 genomes (XF1848, XCC0189, Smlt0159, XAC0208)

Biological process: Nitrogen assimilation
Effector: Phosphorylated NtrB, signal histidine kinase
Regulator family: Fis
